A KEGG ortholog group

Pathways:
Cadherin signaling (map04519)

Functional classification:
KEGG Orthology (KO) > Brite Hierarchies > Protein families: signaling and cellular processes > Cell adhesion molecules
Cell adhesion molecules > Cadherins > Major cadherins

The ortholog described above: cadherin 26
KEGG ortholog K22658
Symbol: CDH26

Genes in model organisms:
Homo sapiens (human): CDH26
Mus musculus (house mouse): Cdh26
Rattus norvegicus (rat): Cdh26
Danio rerio (zebrafish): cdh26.1

References:
Caldwell JM et al. Cadherin 26 is an alpha integrin-binding epithelial receptor regulated during allergic inflammation. Mucosal Immunol 10:1190-1201 (2017) PMID:28051089
